Relations of Homo sapiens CACNA2D4 in Comparative Toxicogenomics Database, through Pathway Commons
This database curates links between chemicals and genes. Its gene-to-gene pairs are inferred by rule, often only because both genes are linked to the same chemical, so the cited papers may not show a direct effect.

CACNA2D4 has its expression controlled by INS [PMID 28628672]; NOG [PMID 27188386].
CACNA2D4 is affected by 17beta-estradiol [PMID 22574217]; 3-isobutyl-1-methyl-7H-xanthine [PMID 28628672]; Aflatoxin B2 alpha [PMID 30157460]; Arsenic [PMID 25304211]; aflatoxin B1 [PMID 21641981, 30157460]; benzo[a]pyrene [PMID 21632981, 22316170, 26238291, 27901495, 30157460]; benzo[a]pyrene diol epoxide I [PMID 26238291]; benzo[e]pyrene [PMID 30157460]; bis(2-ethylhexyl) phthalate [PMID 31163220]; bisphenol A [PMID 28628672, 31601247]; cisplatin [PMID 27594783]; copper(II) sulfate [PMID 19549813]; cyclosporin A [PMID 25562108]; dexamethasone [PMID 28628672]; disodium selenite [PMID 18175754]; dorsomorphin [PMID 27188386]; formaldehyde [PMID 28937961]; fulvestrant [PMID 31601247]; indometacin [PMID 28628672]; methapyrilene [PMID 30157460]; temozolomide [PMID 31758290]; trichostatin A [PMID 24935251, 26272509, 27188386]; tris(2-butoxyethyl) phosphate [PMID 29024780]; valproic acid [PMID 23179753, 26272509, 27188386, 29154799].
CACNA2D4 is in a complex with CACNA1C; CACNB3.